Monosodium urate crystal-induced pro-interleukin-1B production is post-transcriptionally regulated via the p38 signaling pathway in human monocytes
Monosodium urate crystal-induced pro-interleukin-1β production is post-transcriptionally regulated via the p38 signaling pathway in human monocytes. Yeon-Ho Chung, et al. Sci Rep. 2016;6:34533. PMC5046103, F7

Upon MSU crystal stimulation, mTOR and p38 MAPK are rapidly phosphorylated in human primary monocytes, leading to the phosphorylation of 4E-BP1, Mnk1, MK2, and eIF4E, which are all predominant post-transcriptional regulators. Translational initiation and mRNA stability of pro-IL-1β in human monocytes is selectively regulated by p38 MAPK signaling pathway via MnK1 and MK2 phosphorylation, but not the mTOR signaling pathway.

Text mining of the figure suggests these Homo sapiens genes: MKNK1, MAPK13, EIF4EBP1, BCKDHA, MAPK11, MAPK14, MAPK12, MTOR
